Organism: Homo sapiens
Source: HGNC, mainclass

Members (19):
- LCE1A, LCE1B, LCE1C, LCE1D, LCE1E, LCE1F, LCE2A, LCE2B, LCE2C, LCE2D, LCE3A, LCE3B, LCE3C, LCE3D, LCE3E, LCE4A, LCE5A, LCE6A, LCE7A

Category: Late cornified envelope proteins